nickel acetate
Mus musculus, Comparative Toxicogenomics Database, MeSH C119536

Nickel acetate results in increased activity of promoter:
- Nudt1 (PMID 11314867)
